# Egualen sodium hydrate (JAN)
KEGG drug D03366
Also called: Egualen sodium; Azuloxa (TN)

[Properties]
Formula: (C15H17O3S. Na)3. H2O
Exact mass: 918.2494
Mol weight: 919.07

[Efficacy]
Anti-ulcerative

[Class]
Gastrointestinal agent
DG01975  Agents for peptic ulcer
DG02008  Gastric mucosal protectant

[Classification]
Therapeutic category of drugs in Japan > 2  Agents affecting individual organs > 23  Digestive organ agents > 232  Peptic ulcer agents > 2323  Azulenes
Drug groups > Gastrointestinal agent > DG01975  Agents for peptic ulcer > DG02008  Gastric mucosal protectant

[Comment]
Therapeutic category: 2323
Product: D03366<JP>

[Cross-references]
CAS: 97683-31-3
PubChem: 17397515
LigandBox: D03366
J-GLOBAL: J227.832D
